repaglinide
Mesocricetus auratus, Comparative Toxicogenomics Database, MeSH C072379

Interactions in context:
- [repaglinide co-treated with Glucose] results in increased secretion of INS protein (PMID 15066220)
